EC 3.1.3.1: alkaline phosphatase (BRENDA) (part 4 of 13)

Wada, H.; Yagami, I.; Niwa, N.; Hayakawa, T.; Tsuge, H. Distribution and properties of rat intestinal alkaline phosphatase isoenzymes (2001), Exp. Anim., 50, 153-158.
Organisms: Rattus norvegicus
Protein: several intestinal isozymes
Reaction and mechanism: a phosphate monoester + H2O = an alcohol + phosphate (Wide specificity. Also catalyses transphosphorylations. Some enzymes hydrolyse diphosphate)
Substrates and products: 4-nitrophenyl phosphate + H2O -> 4-nitrophenol + phosphate
Inhibitors (-): L-homoarginine (inhibition of an isozyme from the lower part of intestine)
Specific activity: 0.05-3.62 µmol/min/mg (isozymes in intestine segmented into 20 segments, highest activity in the apical part, lowest in the basal, overview)
Source tissue: intestine (several isozymes, high activity in the upper part compared to the lower one)
Subunits: x * 136000, isoyzme from the lower part of intestine
Molecular weight: 136000 Da (x * 136000, isoyzme from the lower part of intestine)
Temperature optimum: 37 °C (assay at)
Names used: alkaline phosphatase; ALP

Bhatti, A.R.; Alvi, A.; Chaudhry, G.R. Evidence on the presence of two distinct alkaline phosphatases in Serratia marcescens (2000), FEMS Microbiol. Lett., 182, 131-135.
Organisms: Serratia marcescens, Serratia marcescens 211
Protein: 2 distinct enzyme forms, an inducible enzyme form IAPase in 4 isozymes, and a constitutive enzyme form CAPase [Serratia marcescens, Serratia marcescens 211]
Reaction and mechanism: a phosphate monoester + H2O = an alcohol + phosphate (Wide specificity. Also catalyses transphosphorylations. Some enzymes hydrolyse diphosphate) [Serratia marcescens]
Substrates and products: 4-nitrophenyl phosphate + H2O -> 4-nitrophenol + phosphate [Serratia marcescens, Serratia marcescens 211]
Activators (+): NaCl (1 M, activation of enzyme form IAPase) [Serratia marcescens]
Inhibitors (-): NaCl (1 M, inhibition of enzyme form CAPase) [Serratia marcescens]; phosphate (competitive inhibition of both enzyme forms) [Serratia marcescens]
Ki: 0.0053 mM for phosphate (IAPase) [Serratia marcescens]; 0.76 mM for phosphate (CAPase) [Serratia marcescens]
KM: 0.0083 mM for 4-nitrophenyl phosphate (IAPase) [Serratia marcescens]; 0.057 mM for 4-nitrophenyl phosphate (CAPase) [Serratia marcescens]
Specific activity: 2.5 µmol/min/mg (purified isozyme IV of IAPase) [Serratia marcescens]; 22.2 µmol/min/mg (purified isozyme III of IAPase) [Serratia marcescens]; 30.8 µmol/min/mg (purified isozyme I of IAPase) [Serratia marcescens]; 43.5 µmol/min/mg (purified isozyme II of IAPase) [Serratia marcescens]; 106 µmol/min/mg (purified CAPase) [Serratia marcescens]
pH optimum: 8.5-10 (IAPase) [Serratia marcescens]; 9.5 (CAPase) [Serratia marcescens]
Thermal stability: Mg2+ protects against thermal inactivation up to 80°C [Serratia marcescens]; 95 °C (5 min, in absence or presence of 10 mM Mg2+, inactivation of CAPase, while IApase is relatively stable showing loss of 30% activity after 5 min and loss of 80% activity after 30 min) [Serratia marcescens]
Stability: Mg2+ protects against thermal inactivation [Serratia marcescens]
Purification: 2 distinct enzyme forms, CAPase 212fold and 4 isozymes of IAPase 5-87fold [Serratia marcescens]
Names used: alkaline phosphatase [Serratia marcescens]; APase [Serratia marcescens]; CAPase [Serratia marcescens]; IAPase [Serratia marcescens]

Guimaraes, L.H.; Terenzi, H.F.; Jorge, J.A.; Leone, F.A.; Polizeli, M.L. Extracellular alkaline phosphatase from the filamentous fungus Aspergillus caespitosus: purification and biochemical characterization (2003), FEMS Microbiol. Rev., 48, 627-632.
Organisms: Aspergillus caespitosus
Reaction and mechanism: a phosphate monoester + H2O = an alcohol + phosphate (Wide specificity. Also catalyses transphosphorylations. Some enzymes hydrolyse diphosphate)
Substrates and products: 4-nitrophenyl phosphate + H2O -> 4-nitrophenol + phosphate; O-phosphoserine + H2O -> serine + phosphate; O-phosphothreonine + H2O -> threonine + phosphate; O-phosphotyrosine + H2O -> tyrosine + phosphate
Activators (+): Mg2+ (95% activation at 1 mM)
KM: 0.074 mM for 4-nitrophenyl phosphate (in absence of Mg2+); 0.09 mM for 4-nitrophenyl phosphate (in presence of Mg2+)
Localisation: extracellular
Source tissue: culture condition:xylan-grown cell
Post-translational modification: glycoprotein (enzyme contains up to 56% carbohydrate)
Subunits: dimer (2 * 57000, SDS-PAGE)
Molecular weight: 57000 Da (2 * 57000, SDS-PAGE); 134800 Da (gel filtration)
pH optimum: 8.5
Temperature optimum: 75 °C
Thermal stability: 50 °C (stable at)
Names used: alkaline phosphatase

Wennberg, C.; Kozlenkov, A.; Di Mauro, S.; Frohlander, N.; Beckman, L.; Hoylaerts, M.F.; Millan, J.L. Structure, genomic DNA typing, and kinetic characterization of the D allozyme of placental alkaline phosphatase (PLAP/ALPP) (2002), Hum. Mutat., 19, 258-267.
Organisms: Homo sapiens
Reaction and mechanism: a phosphate monoester + H2O = an alcohol + phosphate (Wide specificity. Also catalyses transphosphorylations. Some enzymes hydrolyse diphosphate)
Natural substrates and products: diphosphate + H2O -> 2 phosphate; pyridoxal 5'-phosphate + H2O -> pyridoxal + phosphate
Substrates and products: 4-nitrophenyl phosphate + H2O -> 4-nitrophenol + phosphate
Inhibitors (-): L-leucine (allozyme D is highly sensitive and shows uncompetitive inhibition, allozymes S and F are less sensitive, allozymes SD and FD, mixed type, respond in an intermediate fashion to inhibition)
KM: kinetics of other allozymes of PALP; 0.11 mM for 4-nitrophenyl phosphate (allozyme D, pH 9.8, in presence of Mg2+ and Zn2+); 0.12 mM for pyridoxal 5'-phosphate (allozyme D, pH 7.5, 37°C, in presence of Mg2+ and Zn2+); 1.4 mM for diphosphate (allozyme D, pH 7.5, 37°C, in presence of Mg2+ and Zn2+)
kcat: 92 s-1 for pyridoxal 5'-phosphate (allozyme D, pH 7.5, 37°C, in presence of Mg2+ and Zn2+); 244 s-1 for diphosphate (allozyme D, pH 7.5, 37°C, in presence of Mg2+ and Zn2+); 379 s-1 for 4-nitrophenyl phosphate (allozyme D, pH 9.8, in presence of Mg2+ and Zn2+)
Source tissue: placenta (several allozymes of placental enzyme form PALP)
pH optimum: 7.5 (assay with physiological substrates); 9.8 (optimum, assay with 4-nitrophenyl phosphate)
Thermal stability: 61 °C (allozyme D, half-life 10 min, in presence of Zn2+ and Mg2+, pH 9.8); 64 °C (allozyme SD and FD, half-life 10 min, in presence of Zn2+ and Mg2+, pH 9.8); 72 °C (allozyme S and F, half-life 10 min, in presence of Zn2+ and Mg2+, pH 9.8)
Cloning: allozyme D, ALPP, of placental enzyme form PALP, DNA and amino acid sequence determination of PALP and allozymes, comparison and analysis, substitutions from PALP to ALPP are found at P209R and E429G, subcloning in Escherichia coli XL1-blue, and expression of allozymes D, ALPP, in CHO cells
Names used: ALPP; AP; PALP; placental alkaline phosphatase

Polakowski, R.; Craig, D.B.; Skelley, A.; Dovichi, N.J. Single molecules of highly purified bacterial alkaline phosphatase have identical activity (2000), J. Am. Chem. Soc., 122, 4853-4855.
Organisms: Escherichia coli
Protein: gene phoA, 3 isozymes 1, 2, and 3 differing in the N-terminal sequence; gene phoA, 3 isozymes 1,2, and 3 differing in the N-terminal sequence
Reaction and mechanism: a phosphate monoester + H2O = an alcohol + phosphate (Wide specificity. Also catalyses transphosphorylations. Some enzymes hydrolyse diphosphate)
Substrates and products: 2'-[2-benzthiazole]-6'-hydroxybenzthiazole phosphate + H2O -> 2'-[2-benzthiazole]-6'-hydroxybenzthiazole + phosphate (weakly fluorescent substrate; product: highly fluorescent product)
kcat: 33 s-1 for 2'-[2-benzthiazole]-6'-hydroxybenzthiazole phosphate
Post-translational modification: no glycoprotein
Subunits: dimer (heterodimer, isozyme 2); monomer (isozymes 1 and 3)
Purification: 3 isozymes
Names used: alkaline phosphatase

Le Du, M.H.; Stigbrand, T.; Taussig, M.J.; Menez, A.; Stura, E.A. Crystal structure of alkaline phosphatase from human placenta at 1.8 A resolution. Implication for a substrate specificity (2001), J. Biol. Chem., 276, 9158-9165.
Organisms: Homo sapiens
Protein: ALPP (P05187) (humanplacenta alkaline phosphatase PLAP)
Reaction and mechanism: a phosphate monoester + H2O = an alcohol + phosphate (Wide specificity. Also catalyses transphosphorylations. Some enzymes hydrolyse diphosphate, active site structure, highly conserved in evolution of alkaline phosphatases)
Substrates and products: 4-nitrophenyl phosphate + H2O -> 4-nitrophenol + phosphate (allosteric mechanism)
Metals and ions: Mg2+ (metalloenzyme, metal binding site structure); Zn2+ (metalloenzyme, metal binding site structure)
Inhibitors (-): L-amino acids (specific uncompetitive inhibition, molecular mechanism involves Arg166 and Glu429)
Source tissue: placenta (tissue-specific enzyme)
Post-translational modification: glycoprotein (gylcosylation site Asn249)
Subunits: dimer (crystal structure)
Crystal structure: 10-16 mg/ml purified enzyme in 10 mM Tris, pH 7.0, 2 mM MgCl2, 0.02% NaN3, sitting drop vapour diffusion method, free or in complex with substrate 4-nitrophenyl phosphate, reservoir solution: 12-14% PEG 4000, 20% PEG 3350, 2 mM zinc acetate, 100 mM sodium cacodylate, pH 6.5, the buffer can also be acetate, citrate or imidazole malate, X-ray diffraction structure determination and analysis at 1.9 A resolution
Purification: from placenta
Names used: alkaline phosphatase; AP; PLAP

Boulanger, R.R., Jr.; Kantrowitz, E.R. Characterization of a monomeric Escherichia coli alkaline phosphatase formed upon a single amino acid substitution (2003), J. Biol. Chem., 278, 23497-23501.
Organisms: Escherichia coli
Protein: phoA (P00634)
Reaction and mechanism: a phosphate monoester + H2O = an alcohol + phosphate (Wide specificity. Also catalyses transphosphorylations. Some enzymes hydrolyse diphosphate)
Substrates and products: 4-nitrophenyl phosphate + H2O -> 4-nitrophenol + phosphate
Metals and ions: Zn2+ (metalloenzyme, mutant T59A contains sn amount similar to the wild-type enzyme, while mutant T59R has almost undetectable amounts of bound metal)
Activators (+): Zn2+ and Mg2+ do not affect the mutant T59R enzyme
Inhibitors (-): Zn2+ and Mg2+ do not affect the mutant T59R enzyme
KM: 0.0218 mM for 4-nitrophenyl phosphate (pH 8.0, 25°C, recombinant wild-type enzyme); 0.0249 mM for 4-nitrophenyl phosphate (pH 8.0, 25°C, recombinant mutant T59A); 0.0392 mM for 4-nitrophenyl phosphate (pH 8.0, 25°C, recombinant mutant T59R)
kcat: 0.00021 s-1 for 4-nitrophenyl phosphate (pH 8.0, 25°C, recombinant mutant T59R); 1.5 s-1 for 4-nitrophenyl phosphate (pH 8.0, 25°C, recombinant mutant T59A); 2.3 s-1 for 4-nitrophenyl phosphate (pH 8.0, 25°C, recombinant wild-type enzyme); 56.3 s-1 for 4-nitrophenyl phosphate (pH 8.0, 25°C, recombinant mutant T59A); 74.7 s-1 for 4-nitrophenyl phosphate (pH 8.0, 25°C, recombinant wild-type enzyme)
Variants: T59A (site-directed mutagenesis, exists as a dimer, shows catalytic activity and metal content similar to the wild-type enzyme); T59R (site-directed mutagenesis, exists as a monomer, shows 10000fold reduced activity compared to the wild-type, highly reduced metal content, highly reduced thermal stability)
Subunits: dimer (2 * 44000, SDS-PAGE, recombinant wild-type and mutant T59A); monomer (1 * 44000, SDS-PAGE, recombinant mutant T59R); Thr59 is involved in stabilization of the dimeric interface, structural analysis
Molecular weight: 44000 Da (recombinant mutant T59R, sucrose density gradient sedimentation); 87000 Da (recombinant wild-type and mutant T59A enzymes, sucrose density gradient sedimentation)
pH optimum: 8 (assay at)
Temperature optimum: 25 °C (assay at)
Cloning: expression of the wild-type and mutant enzymes
Purification: recombinant wild-type and mutant enzymes
Names used: alkaline phosphatase; AP

Miao, D.; Scutt, A. Histochemical localization of alkaline phosphatase activity in decalcified bone and cartilage (2002), J. Histochem. Cytochem., 50, 333-340.
Organisms: Homo sapiens, Mus musculus, Rattus norvegicus
Protein: 4 isozyme types: 1. nonspecific liver/bone/kidney, which is also present in osteoblast and neutrophilic granulocytes, 2. intestinal, 3. placental, 4. germ-cell [Homo sapiens]
Reaction and mechanism: a phosphate monoester + H2O = an alcohol + phosphate (Wide specificity. Also catalyses transphosphorylations. Some enzymes hydrolyse diphosphate) [Mus musculus, Homo sapiens, Rattus norvegicus]
Natural substrates and products: enzyme is important in bone formation and mineralization [Mus musculus]; enzyme is impportant in bone formation and mineralization [Homo sapiens, Rattus norvegicus]
Localisation: membrane (bound) [Homo sapiens]
Source tissue: bone [Mus musculus, Homo sapiens, Rattus norvegicus]; cartilage (matrix, articular, of proximal tibiae, highest activity in the hypertrophic zone) [Mus musculus, Rattus norvegicus]; chondrocyte (no activity in resting chondrocytes and the matrix of reserve zone) [Rattus norvegicus]; embryo [Mus musculus]; germ cell [Homo sapiens]; growth plate [Mus musculus, Rattus norvegicus]; intestine [Homo sapiens]; kidney [Homo sapiens]; liver [Homo sapiens]; 4 isozyme types: 1. nonspecific liver/bone/kidney, which is also present in osteoblast and neutrophilic granulocytes, 2. intestinal, 3. placental, 4. germ-cell [Homo sapiens]; neutrophil [Homo sapiens]; osteoblast [Mus musculus, Homo sapiens, Rattus norvegicus]; placenta [Homo sapiens]
Names used: alkaline phosphatase [Mus musculus, Homo sapiens, Rattus norvegicus]; ALP [Mus musculus, Homo sapiens, Rattus norvegicus]

Guimaraes, L.H.S.; Terenzi, H.F.; Jorge, J.A.; Polizeli, M.L.T.M. Thermostable conidial and mycelial alkaline phosphatases from the thermophilic fungus Scytalidium thermophilum (2001), J. Ind. Microbiol. Biotechnol., 27, 265-270.
Organisms: Mycothermus thermophilus
Protein: thermostable conidial and mycelial alkaline phosphatases, thermophilic fungus
Reaction and mechanism: a phosphate monoester + H2O = an alcohol + phosphate (Wide specificity. Also catalyses transphosphorylations. Some enzymes hydrolyse diphosphate)
Substrates and products: 4-nitrophenyl phosphate + H2O -> 4-nitrophenol + phosphate; gamma-glycerophosphate + H2O -> glycerol + phosphate
Metals and ions: Ba2+; Cu2+; Mg2+; Zn2+
Localisation: extracellular (conidial enzyme form); intracellular (mycelial enzyme form)
Post-translational modification: glycoprotein (carbohydrate content of mycelial enzyme form is 63% and of conidial enzyme form is 54%)
Subunits: dimer (2 * 58500, mycelial enzyme fomr, SDS-PAGE, 2 * 63000, conidial enzyme form, SDS-PAGE)
Molecular weight: 58500 Da (2 * 58500, mycelial enzyme fomr, SDS-PAGE, 2 * 63000, conidial enzyme form, SDS-PAGE); 63000 Da (2 * 58500, mycelial enzyme fomr, SDS-PAGE, 2 * 63000, conidial enzyme form, SDS-PAGE); 132000 Da (mycelial enzyme form, gel filtration); 162000 Da (conidial enzyme form, gel filtration)
pH optimum: 9.5 (mycelial enzyme form); 10 (conidial enzyme form)
Temperature optimum: 70-75 °C
Thermal stability: 60 °C (fully stable at up to 1 h)
Purification: conidial and mycelial enzyme forms
Names used: alkaline phosphatase

Hehir, M.J.; Murphy, J.E.; Kantrowitz, E.R. Characterization of heterodimeric alkaline phosphatases from Escherichia coli: An Investigation of Intragenic Complementation (2000), J. Mol. Biol., 304, 645-656.
Organisms: Escherichia coli
Protein: gene phoA
Reaction and mechanism: a phosphate monoester + H2O = an alcohol + phosphate (Wide specificity. Also catalyses transphosphorylations. Some enzymes hydrolyse diphosphate)
Substrates and products: 4-nitrophenyl phosphate + H2O -> 4-nitrophenol + phosphate
Activators (+): Mg2+; Zn2+ (stimulation of mutant enzymes, in presence or absence of a phosphoryl group acceptor in the reaction, except for mutnat H412Y, whose activity is reduced in presence of phosphoryl group acceptor and 0.1 mM Zn2+)
Inhibitors (-): Zn2+ (mutant H412Y in presence of a phosphoryl group acceptor and Zn2+ at 0.1 mM)
KM: kinetic characterization of the homodimeric complementation mutants, and heterodimeric hybrid formation; 0.0035 mM for 4-nitrophenyl phosphate (mutant S105L, pH 8.0, 25°C, in absence of a phosphoryl group acceptor); 0.005 mM for 4-nitrophenyl phosphate (mutant T155M, pH 8.0, 25°C, in absence of a phosphoryl group acceptor); 0.0073 mM for 4-nitrophenyl phosphate (mutant H412Y, pH 8.0, 25°C, in absence of a phosphoryl group acceptor); 0.0094 mM for 4-nitrophenyl phosphate (wild-type enzyme, pH 8.0, 25°C, in absence of a phosphoryl group acceptor); 0.0095 mM for 4-nitrophenyl phosphate (mutant E341K, pH 8.0, 25°C, in absence of a phosphoryl group acceptor); 0.0097 mM for 4-nitrophenyl phosphate (mutant S105L, pH 8.0, 25°C, in presence of a phosphoryl group acceptor); 0.011 mM for 4-nitrophenyl phosphate (mutant E322K, pH 8.0, 25°C, in presence of a phosphoryl group acceptor); 0.0176 mM for 4-nitrophenyl phosphate (mutant D369N, pH 8.0, 25°C, in absence of a phosphoryl group acceptor); 0.0211 mM for 4-nitrophenyl phosphate (wild-type enzyme, pH 8.0, 25°C, in presence of a phosphoryl group acceptor); 0.0221 mM for 4-nitrophenyl phosphate (mutant E322K, pH 8.0, 25°C, in absence of a phosphoryl group acceptor); 0.0374 mM for 4-nitrophenyl phosphate (mutant E341K, pH 8.0, 25°C, in presence of a phosphoryl group acceptor); 0.057 mM for 4-nitrophenyl phosphate (mutant T155M, pH 8.0, 25°C, in presence of a phosphoryl group acceptor); 0.0597 mM for 4-nitrophenyl phosphate (mutant D369N, pH 8.0, 25°C, in presence of a phosphoryl group acceptor); 0.0691 mM for 4-nitrophenyl phosphate (mutant D434E, pH 8.0, 25°C, in absence of a phosphoryl group acceptor); 0.198 mM for 4-nitrophenyl phosphate (mutant H412Y, pH 8.0, 25°C, in presence of a phosphoryl group acceptor)
kcat: 0.016 s-1 for 4-nitrophenyl phosphate (mutant E322K, pH 8.0, 25°C, in absence of a phosphoryl group acceptor); 0.027 s-1 for 4-nitrophenyl phosphate (mutant E322K, pH 8.0, 25°C, in presence of a phosphoryl group acceptor); 0.042 s-1 for 4-nitrophenyl phosphate (mutant E341K, pH 8.0, 25°C, in absence of a phosphoryl group acceptor); 0.052 s-1 for 4-nitrophenyl phosphate (mutant T155M, pH 8.0, 25°C, in absence of a phosphoryl group acceptor); 0.059 s-1 for 4-nitrophenyl phosphate (mutant H412Y, pH 8.0, 25°C, in presence of a phosphoryl group acceptor); 0.067 s-1 for 4-nitrophenyl phosphate (mutant H412Y, pH 8.0, 25°C, in absence of a phosphoryl group acceptor); 0.1 s-1 for 4-nitrophenyl phosphate (mutant E341K, pH 8.0, 25°C, in presence of a phosphoryl group acceptor); 0.32 s-1 for 4-nitrophenyl phosphate (mutant T155M, pH 8.0, 25°C, in presence of a phosphoryl group acceptor); 0.39 s-1 for 4-nitrophenyl phosphate (mutant D369N, pH 8.0, 25°C, in absence of a phosphoryl group acceptor); 2.4 s-1 for 4-nitrophenyl phosphate (mutant D369N, pH 8.0, 25°C, in presence of a phosphoryl group acceptor); 3.8 s-1 for 4-nitrophenyl phosphate (mutant S105L, pH 8.0, 25°C, in absence of a phosphoryl group acceptor); 5.8 s-1 for 4-nitrophenyl phosphate (mutant S105L, pH 8.0, 25°C, in presence of a phosphoryl group acceptor); 44.4 s-1 for 4-nitrophenyl phosphate (wild-type enzyme, pH 8.0, 25°C, in absence of a phosphoryl group acceptor); 65.6 s-1 for 4-nitrophenyl phosphate (mutant D434E, pH 8.0, 25°C, in absence of a phosphoryl group acceptor); 80.5 s-1 for 4-nitrophenyl phosphate (wild-type enzyme, pH 8.0, 25°C, in presence of a phosphoryl group acceptor)
Variants: D369N (site-directed mutagenesis, highly reduced activity); D434E (site-directed mutagenesis, reduced activity, increased kcat and Km compared to the wild-type enzyme); E322K (site-directed mutagenesis, highly reduced activity); E341K (site-directed mutagenesis, highly reduced activity); H412Y (site-directed mutagenesis, highly reduced activity); S105L (site-directed mutagenesis, reduced activity); T155M (site-directed mutagenesis, highly reduced activity)
Subunits: heterodimer formation in vitro, overview, structural assembly of the enzyme into dimer induces cooperative interactions between the monomers necessary for the formation of the functional form of the holoenzyme
Cloning: expression of wild-type and mutants in several Escherichia coli strains, intragenic complementation
Purification: recombinant wild-type and mutants, isolation of heterodimeric forms
Names used: alkaline phosphatase

de Backer, M.; McSweeney, S.; Rasmussen, H.B.; Riise, B.W.; Lindley, P.; Hough, E. The 1.9 A crystal structure of heat-labile shrimp alkaline phosphatase (2002), J. Mol. Biol., 318, 1265-1274.
Organisms: shrimp
Protein: cold-adapted enzyme
Reaction and mechanism: a phosphate monoester + H2O = an alcohol + phosphate (Wide specificity. Also catalyses transphosphorylations. Some enzymes hydrolyse diphosphate, active site structure, mechanism)
Metals and ions: Mg2+ (metalloenzyme, 1 magnesium ion per monomer, binding structure); Zn2+ (metalloenzyme, 2 zinc ions per monomer, binding structure)
Source tissue: tissue-nonspecific enzyme
Subunits: dimer (homodimer, crystal structure)
Thermal stability: heat-labile, the enzyme is inactivated by a short rise in temperature
Crystal structure: 11 mg/ml purified protein, in presence 0.1 mM Zn2+ and 1.0 mM Mg2+, hanging drop vapour diffusion method, crystallization buffer: 42.5% w/v ammoniums sulfate, 10% v/v glycero, 100 mM Tris-maleate, pH 5.6, X-ray diffraction structure determination and analysis at 1.9 A resolution, structure modeling
Application: molecular biology (widely used in vitro, e.g. to dephosphorylate DNA or dNTPs, since the enzyme can be inactivated by a short rise in temperature)
Names used: alkaline phosphatase; AP; SAP

Xiao, R.; Xie, L.P.; Lin, J.Y.; Li, C.H.; Chen, Q.X.; Zhou, H.M.; Zhang, R.Q. Purification and enzymatic characterization of alkaline phosphatase from Pinctada fucata (2002), J. Mol. Catal. B, 17, 65-74.
Organisms: Pinctada fucata
Reaction and mechanism: a phosphate monoester + H2O = an alcohol + phosphate (Wide specificity. Also catalyses transphosphorylations. Some enzymes hydrolyse diphosphate)
Substrates and products: 4-nitrophenyl phosphate + H2O -> 4-nitrophenol + phosphate; the enzyme is a nonspecific phosphomonoesterase that functions through a phosphoseryl intermediate to produce free inorganic phosphate or to transfer the phosphoryl group to other alcohols
Metals and ions: Ca2+; Co2+; Mg2+; Mn2+; not affected by monovalent cations
Inhibitors (-): Cd2+; Cu2+; phosphate (competitive inhibition); WO4 3- (competitive inhibition, product analogue); Zn2+
KM: kinetics; 2.86 mM for 4-nitrophenyl phosphate (pH 9.7, 37°C)
Specific activity: 20-40 µmol/min/mg (purified enzyme)
Subunits: x * 40000, SDS-PAGE
Molecular weight: 40000 Da (x * 40000, SDS-PAGE)
pH optimum: 9.7
Temperature optimum: 45 °C
Purification: 101fold, to homogeneity
Names used: alkaline phosphatase; ALP

Al-Saleh, S.S. Biochemical characterization of the soluble alkaline phosphatase isolated from the venomous snake W. aegyptia (2002), J. Nat. Toxins, 11, 357-365.
Organisms: Walterinnesia aegyptia
Protein: venomous snake
Reaction and mechanism: a phosphate monoester + H2O = an alcohol + phosphate (Wide specificity. Also catalyses transphosphorylations. Some enzymes hydrolyse diphosphate)
Substrates and products: 4-nitrophenyl phosphate + H2O -> 4-nitrophenol + phosphate
Metals and ions: Zn2+ (metalloenzyme)
Inhibitors (-): Caffeine (uncompetitive inhibition); CN- (complete inhibition at 10 mM); EDTA; imidazole (uncompetitive inhibition); L-leucine (uncompetitive inhibition); L-phenylalanine (uncompetitive inhibition); MnO4- (competitive inhibition); phosphate (competitive inhibition); Zn2+ (complete inhibition at 15 mM)
Ki: 2 mM for phosphate (pH 9.8, 25°C); 3 mM for L-phenylalanine (pH 9.8, 25°C); 4 mM for MnO4- (pH 9.8, 25°C); 5 mM for imidazole (pH 9.8, 25°C); 5.4 mM for L-leucine (pH 9.8, 25°C); 17.4 mM for Caffeine (pH 9.8, 25°C)
Specific activity: 24 µmol/min/mg (partially purified enzyme)
Localisation: extracellular (venom)
Source tissue: venom
Subunits: x * 80000 + x * 55000, SDS-PAGE
Molecular weight: 55000 Da (x * 80000 + x * 55000, SDS-PAGE); 80000 Da (x * 80000 + x * 55000, SDS-PAGE)
pH optimum: 9.8 (assay at)
Temperature optimum: 25 °C (assay at)
pI: 6.2 (isoelectric focusing, 2 bands at pH 6.2 and pH 6.8); 6.8 (isoelectric focusing, 2 bands at pH 6.2 and pH 6.8)
Purification: 3.4fold from venom
Names used: alkaline phosphatase; ALP

Savchenko, A.; Wang, W.; Vieille, C.; Zeikus, J.G. Alkaline phosphatase from Thermotoga neapolitana (2001), Methods Enzymol., 331, 298-305.
Organisms: Escherichia coli, Thermotoga neapolitana
Protein: strain DSM 5068 [Thermotoga neapolitana]
Reaction and mechanism: a phosphate monoester + H2O = an alcohol + phosphate (Wide specificity. Also catalyses transphosphorylations. Some enzymes hydrolyse diphosphate) [Thermotoga neapolitana]; a phosphate monoester + H2O = an alcohol + phosphate (Wide specificity. Also catalyses transphosphorylations. Some enzymes hydrolyse diphosphate, catalytically active His153 and His328) [Escherichia coli]
Natural substrates and products: the enzyme is involved in recovering of phosphate esters when free phosphate is depleted [Escherichia coli]
Substrates and products: 4-nitrophenyl phosphate + H2O -> 4-nitrophenol + phosphate (non-specific, phosphoseryl intermediate) [Escherichia coli]; 4-nitrophenyl phosphate + H2O -> 4-nitrophenol + phosphate (non-specific, via phosphoseryl intermediate) [Thermotoga neapolitana]; the enzyme also catalyses the transfer of the phosphoryl group to alcohols [Escherichia coli]
Metals and ions: Co2+ (required) [Thermotoga neapolitana]; Mg2+ (enzyme contains 1 Mg2+ ion per monomer, located near the active site, interacting with phosphate) [Escherichia coli]; Zn2+ (can partly substitute for Co2+) [Thermotoga neapolitana]; Zn2+ (enzyme contains 2 Zn2+ ions per monomer, located near the active site, interacting with phosphate) [Escherichia coli]
Activators (+): Tris (activation at 0.2 M, increases with increasing concentration to a plateau) [Escherichia coli, Thermotoga neapolitana]
Inhibitors (-): EDTA (inactivation of the native, but not of the recombinant enzyme, inhibition of the native enzyme is reversible by divalent metal ions, best effect with Co2+) [Thermotoga neapolitana]
Specific activity: 1309 µmol/min/mg (purified enzyme, substrate 4-nitrophenyl phosphate) [Thermotoga neapolitana]
Subunits: dimer (2 * 40000, about, native enzyme, SDS-PAGE) [Thermotoga neapolitana]; dimer (homodimer with alpha/beta structure) [Escherichia coli]
Molecular weight: 40000 Da (2 * 40000, about, native enzyme, SDS-PAGE) [Thermotoga neapolitana]; 87000 Da (native enzyme, gel filtration) [Thermotoga neapolitana]
pH optimum: 9.9 [Thermotoga neapolitana]
Temperature optimum: 90 °C [Thermotoga neapolitana]
Temperature range: 20-90 °C (exponential increase in activity, optimum at 90°C) [Thermotoga neapolitana]
Thermal stability: Co2+ and Zn2+ increase the thernal stability by 30 and 23fold at 90°C [Thermotoga neapolitana]; 87 °C (half-life of the recombinant enzyme is 38 min) [Thermotoga neapolitana]; 90 °C (half-life of the native enzyme is 4 h in presence of 2 mM Co2+) [Thermotoga neapolitana]
Cloning: overexpression in Escherichia coli BL21(DE3) as C-terminally His-tagged enzyme [Thermotoga neapolitana]
Purification: native enzyme 2882.6fold and recombinant His-tagged enzyme expressed in Escherichia coli [Thermotoga neapolitana]
Application: diagnostics (widely used enzyme, e.g. in ELISA, enzyme-linked immunosorbent assay) [Escherichia coli]; molecular biology (analytically widely used enzyme, e.g. in ELISA, enzyme-linked immunosorbent assay) [Escherichia coli]
Names used: alkaline phosphatase [Escherichia coli, Thermotoga neapolitana]; AP [Escherichia coli]; orthophosphoric-mono phosphohydrolase [Escherichia coli]; TNAP [Thermotoga neapolitana]

Champion, E.E.; Glazier, J.D.; Greenwood, S.L.; Mann, S.J.; Rawlings, J.M.; Sibley, C.P.; Jones, C.J. Localization of alkaline phosphatase and Ca2+-ATPase in the cat placenta (2003), Placenta, 24, 453-461.
Organisms: Felis catus
Reaction and mechanism: a phosphate monoester + H2O = an alcohol + phosphate (Wide specificity. Also catalyses transphosphorylations. Some enzymes hydrolyse diphosphate)
Substrates and products: beta-glycerophosphate + H2O -> glycerol + phosphate
Inhibitors (-): levamisole
Localisation: extracellular (interstitial space, associated with the subjacent apical plasma membrane of the syncytiotrophoblast); membrane (decidual cell membrane, apical plasma membrane of the syncytiotrophoblast); polarized distribution; plasma membrane
Source tissue: capillary (basal surface); placenta; syncytiotrophoblast (placental)
pH optimum: 9-9.4 (assay at, in situ)
Temperature optimum: 37 °C (assay at, in situ)
Application: analysis (enzyme is a potential marker for specific plasma membrane purification)
Names used: alkaline phosphatase

Yang, D.; Wang, J.; Bao, Y.; An, L. Purification and characterization of Ulva pertusa Kjellm alkaline phosphatase (2003), Prep. Biochem. Biotechnol., 33, 113-123.
Organisms: Ulva pertusa, Ulva pertusa Kjelm
Protein: Kjelm [Ulva pertusa, Ulva pertusa Kjelm]
Reaction and mechanism: a phosphate monoester + H2O = an alcohol + phosphate (Wide specificity. Also catalyses transphosphorylations. Some enzymes hydrolyse diphosphate) [Ulva pertusa]
Substrates and products: 4-nitrophenyl phosphate + H2O -> 4-nitrophenol + phosphate [Ulva pertusa, Ulva pertusa Kjelm]
Inhibitors (-): dithiothreitol [Ulva pertusa]
KM: 0.95 mM for 4-nitrophenyl phosphate (pH 9.8, 37°C) [Ulva pertusa]
Specific activity: 48.6 µmol/min/mg (purified enzyme) [Ulva pertusa]
Subunits: x * 19500, SDS-PAGE [Ulva pertusa]
Molecular weight: 19500 Da (x * 19500, SDS-PAGE) [Ulva pertusa]
pH optimum: 9.8 [Ulva pertusa]
Temperature optimum: 37 °C (assay at) [Ulva pertusa]
Purification: 1230fold, to homogeneity [Ulva pertusa]
Names used: alkaline phosphatase [Ulva pertusa]; ALP [Ulva pertusa]

Ubeidat, M.; Rutherford, C.L. Purification and renaturation of Dictyostelium recombinant alkaline phosphatase by continuous elution electrophoresis (2003), Protein Expr. Purif., 27, 375-383.
Organisms: Dictyostelium sp.
Protein: gene alp
Reaction and mechanism: a phosphate monoester + H2O = an alcohol + phosphate (Wide specificity. Also catalyses transphosphorylations. Some enzymes hydrolyse diphosphate)
Substrates and products: 4-nitrophenyl phosphate + H2O -> 4-nitrophenol + phosphate; 5'-AMP + H2O -> adenosine + phosphate; ATP + H2O -> ADP + phosphate; beta-glycerol phosphate + H2O -> glycerol + phosphate; cAMP + H2O -> ?
Specific activity: 0.08 µmol/min/mg (purified enzyme, substrate cAMP); 0.33 µmol/min/mg (purified enzyme, substrate ATP); 0.65 µmol/min/mg (purified enzyme, substrate beta-glycerol phosphate); 0.7 µmol/min/mg (purified enzyme, substrates 4-nitrophenyl phosphate and 5'-AMP)
Subunits: x * 80000, recombinant enzyme, SDS-PAGE
Molecular weight: 80000 Da (x * 80000, recombinant enzyme, SDS-PAGE)
pH optimum: 9 (approximately)
Temperature optimum: 25 °C (assay at)
Cloning: 94% fragment of gene alp cDNA, functional overexpression in Escherichia coli BL21(DE3) as internally His-tagged enzyme use of continous electrophoresis procedure
Purification: recombinant enzyme in nclusion bodies after expression in Escherichia coli
Renaturation: recombinant His-tagged enzyme from inclusion bodies after expression in Escherichia coli, solubilization by 1% SDS in ddH2O from purified inclusion bodies
Names used: alkaline phosphatase; ALP

Wojciechowski, C.L.; Cardia, J.P.; Kantrowitz, E.R. Alkaline phosphatase from the hyperthermophilic bacterium T. maritima requires cobalt for activity (2002), Protein Sci., 11, 903-911.
Organisms: Thermotoga maritima
Reaction and mechanism: a phosphate monoester + H2O = an alcohol + phosphate (Wide specificity. Also catalyses transphosphorylations. Some enzymes hydrolyse diphosphate, substrate binding and active site structure)
Substrates and products: 4-nitrophenyl phosphate + H2O -> 4-nitrophenol + phosphate
Metals and ions: Co2+ (metalloenzyme, dependent on, can partially be substituted by Mg2+ and Mn2+); Mg2+ (metalloenzyme, can partially substitute for Co2+); Mn2+ (metalloenzyme, can partially substitute for Co2+); effect of metal ions, overview; Zn2+ (metalloenzyme, 0.3 mol zinc per mol of monomer, binding structure)
Inhibitors (-): EDTA (90% inhibition at 1 mM and 25°C, complete inhibition at 0.1 mM EDTA and 90°C)
KM: 0.093 mM for 4-nitrophenyl phosphate (pH 8.0, 65°C); 0.175 mM for 4-nitrophenyl phosphate (pH 8.0, 25°C)
kcat: 16 s-1 for 4-nitrophenyl phosphate (pH 8.0, 25°C); 100 s-1 for 4-nitrophenyl phosphate (pH 8.0, 65°C)
Subunits: octamer (8 * 45000, sucrose-density gradient sedimentation, quarternary structure, conformation of the majority of the enzyme)
Molecular weight: 45000 Da (8 * 45000, sucrose-density gradient sedimentation, quarternary structure, conformation of the majority of the enzyme)
pH optimum: 8
Temperature optimum: 65 °C
Temperature range: 25-90 °C
Thermal stability: 65 °C (stable for more than 24 h); 90 °C (stable for 5 h)
Cloning: expression in Escherichia coli
Purification: recombinant from Escherichia coli
Names used: alkaline phosphatase; AP